# 6-hydroxymusizin-2-carbonyl-[acyl-carrier protein] synthase
KEGG ortholog K28741
Symbol: SPOP
EC: 2.3.1.335
